MNXR191143: L leucine dehydrogenase

Reaction: NADH (MNXM10) + H(+) (MNXM1) + 4-methyl-2-oxopentanoate (MNXM404) + NH4(+) (MNXM729302) = L-leucine (MNXM1106761) + NAD(+) (MNXM8) + H2O (WATER)
Mass and charge balanced.
Compounds:
- NADH (MNXM10; chebi:57945), C21H27N7O14P2, charge -2, SMILES NC(=O)C1=CN([C@@H]2O[C@H](COP(=O)([O-])OP(=O)([O-])OC[C@H]3O[C@@H](N4C=NC5=C4N=CN=C5N)[C@H](O)[C@@H]3O)[C@@H](O)[C@H]2O)C=CC1
- H(+) (MNXM1; mnx:PROTON), H, charge 1, SMILES [H+]
- 4-methyl-2-oxopentanoate (MNXM404; chebi:17865), C6H9O3, charge -1, SMILES CC(C)CC(=O)C(=O)[O-]
- NH4(+) (MNXM729302; chebi:28938), H4N, charge 1, SMILES [H][N+]([H])([H])[H]
- L-leucine (MNXM1106761; chebi:57427), C6H13NO2, charge 0, SMILES CC(C)C[C@H]([NH3+])C(=O)[O-]
- NAD(+) (MNXM8; chebi:57540), C21H26N7O14P2, charge -1, SMILES NC(=O)C1=CC=C[N+]([C@@H]2O[C@H](COP(=O)([O-])OP(=O)([O-])OC[C@H]3O[C@@H](N4C=NC5=C4N=CN=C5N)[C@H](O)[C@@H]3O)[C@@H](O)[C@H]2O)=C1
- H2O (WATER; mnx:WATER), H2O, charge 0, SMILES [H]O[H]
EC numbers: 1.4.1.20 (phenylalanine dehydrogenase); 1.4.1.8 (valine dehydrogenase (NADP(+))); 1.4.1.9 (leucine dehydrogenase)

The same reaction in each source database:
- BiGG LLEUDr (L leucine dehydrogenase): 4-Methyl-2-oxopentanoate + H+ + Nicotinamide adenine dinucleotide - reduced + Ammonium = H2O H2O + L-Leucine + Nicotinamide adenine dinucleotide
- KEGG R01088 (L-leucine:NAD+ oxidoreductase (deaminating)): L-Leucine + H2O + NAD+ <=> 4-Methyl-2-oxopentanoate + Ammonia + NADH + H+
- MetaCyc LEUCINE-DEHYDROGENASE-RXN: L-leucine + NAD+ + H2O => H+ + ammonium + NADH + 4-methyl-2-oxopentanoate
- Rhea 12220: L-leucine + NAD(+) + H2O = 4-methyl-2-oxopentanoate + NH4(+) + NADH + H(+)
- SABIO-RK 1350: NAD+ + H2O + L-Leucine = NADH + H+ + NH3 + 4-Methyl-2-oxopentanoate
- ModelSEED rxn00804 (L-leucine:NAD+ oxidoreductase (deaminating); L-leucine dehydrogenase; L-leucine:NAD+ oxidoreductase(deaminating); L-leucine:NAD+ oxidoreductase, deaminating; LeuDH; R01088; leucine dehydrogenase): H2O + NAD + L-Leucine = NADH + NH3 + H+ + 4MOP
- ModelSEED rxn30550 (L-leucine dehydrogenase; L-leucine:NAD+ oxidoreductase (deaminating); L-leucine:NAD+ oxidoreductase(deaminating); L-leucine:NAD+ oxidoreductase, deaminating; LLEUDr; LeuDH; leucine dehydrogenase): H2O + NAD + L-Leucine = NADH + NH3 + H+ + 4MOP
- VMH LLEUD: Water + Nicotinamide adenine dinucleotide + L-leucine => h + Nicotinamide adenine dinucleotide - reduced + Ammonium + 4-methyl-2-oxopentanoate
- VMH LLEUDr: Water + Nicotinamide adenine dinucleotide + L-leucine => h + Nicotinamide adenine dinucleotide - reduced + Ammonium + 4-methyl-2-oxopentanoate
